Phosphatidylethanolamine biosynthesis in Rhizobium leguminosarum bv. trifolii (strain WSM2304)

Class: Phospholipid metabolism

Sub-pathway: phosphatidylethanolamine from CDP-diacylglycerol
Step 2 of 2: Phosphatidylserine decarboxylase proenzyme, gene psd (Rleg2_1022), UniProt B5ZW97, EC 4.1.1.65
  a 1,2-diacyl-sn-glycero-3-phospho-L-serine + H(+) = a 1,2-diacyl-sn-glycero-3-phosphoethanolamine + CO2 [RHEA:20828]
  Cofactors: pyruvate
  Location: Cell membrane; Peripheral membrane protein
  Evidence for the pathway: by sequence model
